TCEANC: innate immunity interactions
Curated in InnateDB. Organism: Homo sapiens.

- APP interacts with TCEANC (physical association). protein array, PMID 21832049
- IKBKG interacts with TCEANC (physical association). protein array, PMID 20098747
- TCEANC interacts with CCDC85B (physical association). pull down, T cell, embryonic kidney cell line, PMID 16189514; affinity chromatography technology, PMID 16189514